A human signalling or metabolic network element (an asterisk marks a variant)

Definition
PDGFR* -> PI3K -> PIP3 -> AKT -> MTOR

Steps
Step 1: PDGFR* (PDGFRA*) activates PI3K (PIK3CA, PIK3CB, PIK3CD).
Step 2: PI3K leads to PIP3 (Phosphatidylinositol-3, 4, 5-trisphosphate).
Step 3: PIP3 activates AKT (AKT1, AKT2, AKT3).
Step 4: AKT activates MTOR.

Variants
* 5156v1 (PDGFR*)  PDGFRA amplification

Metabolites
* Phosphatidylinositol-3,4,5-trisphosphate (C05981)

Genes
* PDGFRA; platelet derived growth factor receptor alpha (GeneID 5156)
* PIK3CA; phosphatidylinositol-4,5-bisphosphate 3-kinase catalytic subunit alpha (GeneID 5290)
* PIK3CB; phosphatidylinositol-4,5-bisphosphate 3-kinase catalytic subunit beta (GeneID 5291)
* PIK3CD; phosphatidylinositol-4,5-bisphosphate 3-kinase catalytic subunit delta (GeneID 5293)
* AKT1; AKT serine/threonine kinase 1 (GeneID 207)
* AKT2; AKT serine/threonine kinase 2 (GeneID 208)
* AKT3; AKT serine/threonine kinase 3 (GeneID 10000)
* MTOR; mechanistic target of rapamycin (GeneID 2475)

This network is Amplified PDGFR to PI3K signaling pathway.
KEGG network element N00040, Homo sapiens
Type: Variant

Network maps
* Glioma (nt06273)
* PI3K signaling (cancer) (nt06214)

Pathways
* Glioma (hsa05214)

Diseases
* Glioma (H00042)

References
* Westermark B. Platelet-derived growth factor in glioblastoma-driver or biomarker? Ups J Med Sci 119:298-305 (2014) doi:10.3109/03009734.2014.970304
* Soni D et al. Genetics of glioblastoma multiforme: mitogenic signaling and cell cycle pathways converge. J Clin Neurosci 12:1-5 (2005) doi:10.1016/j.jocn.2004.04.001
* Bansal K et al. Molecular biology of human gliomas. Technol Cancer Res Treat 5:185-94 (2006) doi:10.1177/153303460600500302
